# tumor necrosis factor ligand superfamily member 9
KEGG ortholog K05472
Symbol: TNFSF9, CD137L

## Pathways
* Cytokine-cytokine receptor interaction (map04060)

## Functional classification
* KEGG Orthology (KO) > Brite Hierarchies > Protein families: signaling and cellular processes > Cytokines and neuropeptides
* Cytokines and neuropeptides > Cytokines > Tumor necrosis fators

## Genes in model organisms
* Homo sapiens (human): TNFSF9
* Mus musculus (house mouse): Tnfsf9
* Rattus norvegicus (rat): Tnfsf9

## Cross-references
* GO: 0005164

## References
* Gaur U and Aggarwal BB. Regulation of proliferation, survival and apoptosis by members of the TNF superfamily. Biochem Pharmacol 66:1403-8 (2003) doi:10.1016/S0006-2952(03)00490-8
* Bodmer JL et al. The molecular architecture of the TNF superfamily. Trends Biochem Sci 27:19-26 (2002) doi:10.1016/S0968-0004(01)01995-8
